MNXR183519: anaerobic carbon-monoxide dehydrogenase

Reaction: CO2 + 3 H(+) + 2 Reduced-ferredoxins = 2 Oxidized-ferredoxins + carbon monoxide(1+) + H2O
Mass and charge balanced.
Compounds:
- CO2 (MNXM13; chebi:16526), CO2, charge 0, SMILES O=C=O
- H(+) (MNXM1; mnx:PROTON), H, charge 1, SMILES [H+]
- Reduced-ferredoxins (MNXM681091; seedM:cpd28082), Fe2S2*8, charge 5, SMILES [*][*][Fe+2]1([*][*])S[Fe+3]([*][*])([*][*])S1
- Oxidized-ferredoxins (MNXM588581; seedM:cpd27757), Fe2S2*8, charge 6, SMILES [*][*][Fe+3]1([*][*])S[Fe+3]([*][*])([*][*])S1
- carbon monoxide(1+) (MNXM726638; chebi:58072), CHO, charge 1, SMILES [H]C#[O+]
- H2O (WATER; mnx:WATER), H2O, charge 0, SMILES [H]O[H]
EC numbers: 1.2.7.4 (anaerobic carbon-monoxide dehydrogenase)

The same reaction in each source database:
- ModelSEED rxn40505: H2O + CO + 2 Oxidized-ferredoxins = CO2 + 3 H+ + 2 Reduced-ferredoxins
